Ortholog: potassium voltage-gated channel Shaw-related subfamily C member 1
KEGG ortholog K04887
Symbol: KCNC1, KV3.1

Diseases
  Progressive myoclonic epilepsy (H00810)

Functional classification
  KEGG Orthology (KO) > Brite Hierarchies > Protein families: signaling and cellular processes > Ion channels
  Ion channels > Voltage-gated cation channels > Potassium channel, voltage-gated (Kv)

Genes in model organisms
  Homo sapiens (human): KCNC1
  Mus musculus (house mouse): Kcnc1
  Drosophila melanogaster (fruit fly): Shaw
  Caenorhabditis elegans (nematode): shw-3
  Rattus norvegicus (rat): Kcnc1
  Danio rerio (zebrafish): kcnc1b, kcnc1a

Cross-references
  GO: 0005251
  TC: 1.A.1.2.2

References
  Tiwari-Woodruff S et al. K+ channel KV3.1 associates with OSP/claudin-11 and regulates oligodendrocyte development. Am J Physiol Cell Physiol 291:C687-98 (2006) doi:10.1152/ajpcell.00510.2005
